Possible Homo sapiens genes, matched automatically to the figure's text: GSK3B, LRP6, LRP5, APC, CTNNB1, CCND1, LDHA, STAT3

Caption: The WNT/β-catenin pathway and its different actions in gliomas processes. When the canonical WNT/β-catenin pathway is stimulated, STAT3 signaling pathway upregulates the expression and transcriptional activity of β-catenin. In cancers STAT3 is a tumor aggressiveness factor. In cancers, the overexpression of EGFR (a receptor tyrosine kinase: RTK) stimulates PI3K/Akt pathway. PI3K/Akt signaling leads to the phosphorylation of GSK-3β that leads to nuclear translocation and stabilization of β-catenin. Similarly, WNT/β-catenin pathway stimulates EGFR in gliomas. Akt signaling increases MMP-2 and MMP-9 activity, which induce invasion of cancer cells. Akt signaling induces HIF-1a, which stimulates PDK1. Overexpression of WNT/β-catenin also stimulates PDK1. PDK1 and c-Myc induce LDH-A, and cytolsolic pyruvate is shunted into lactate through activation of LDH-A. Overexpression of MCT-1 exports lactate to extracellular space. Lactate production stimulates angiogenesis. c-Myc induced glutaminolysis supports mitochondrial integrity and production of aspartate, and results in nucleotide biosynthesis. c-Myc and cyclin D stimulate proliferation of gliomas.
Paper: Opposed Interplay between IDH1 Mutations and the WNT/β-Catenin Pathway: Added Information for Glioma Classification. Alexandre Vallée, et al. Biomedicines. 2021 Jun;9(6):619. PMC8229353, F1
Pathway figure: Opposed Interplay between IDH1 Mutations and the WNT/Beta-Catenin Pathway: Added Information for Glioma Classification
